Cisplatin-induced P53 signaling pathway genes are differentially expressed between Sirt2-deficient and Sirt2-proficient cells
Sirt2-associated transcriptome modifications in cisplatin-induced neuronal injury. Xin Zhao, et al. BMC Genomics. 2020;21:192. PMC7053098, F5

Cisplatin-induced P53 signaling pathway genes are differentially expressed between Sirt2-deficient and Sirt2-proficient cells. Red indicates higher expression and green indicates lower expression when comparing between Sirt2-deficient and Sirt2-proficient cells

Possible Homo sapiens genes, matched automatically to the figure's text: UST, CDK2, ATM, ATR, BID, MYC, CASP9, CASP3, TSC2, PTEN, COP1, SIAH1
